Text mining of the figure suggests these Homo sapiens genes: BMP2, PTH, PTH1R, SMPD3, PHOSPHO1, ALPL, ALPI, BMPR1A

Caption: Schematic representation of the signalling pathways mediating PTH and BMP-2 induced regulation of Phospho1, Smpd3 and Alpl in osteoblast cells. Recapitulation of the effects of PTH, through the use of the cAMP agonist, forskolin, and inhibition of the effects of PTH through the use of the PKA inhibitor, PKI (5–24) have implicated the cAMP/PKA pathway in mediating the down-regulation of Phospho1 and Smpd3, and the enhancement of Alpl mRNA expression in response to PTH treatment. Initial studies have identified BMP-2 as an inducer of Phospho1, Smpd3 and Alpl expression, although the intracellular signalling pathway is yet to be elucidated. PTH, parathyroid hormone; PTH1R, parathyroid hormone receptor 1; AC, adenylyl cyclase; ATP, adenosine triphosphate; cAMP, cyclic adenosine monophosphate; PKA, protein kinase A; BMP2, bone morphogenic protein 2; BMPR1A, bone morphogenic protein receptor 1A
Paper: The Expression of PHOSPHO1, nSMase2 and TNAP is Coordinately Regulated by Continuous PTH Exposure in Mineralising Osteoblast Cultures. D. A. Houston, et al. Calcif Tissue Int. 2016;99(5):510-524. PMC5055575, Fig. 9
Pathway figure: The signalling pathways mediating PTH and BMP-2 induced regulation of Phospho1, Smpd3 and Alpl in osteoblast cells
